N-cyclopropylmelamine degradation

Source: MetaCyc pathway diagram

Processes:
1. N-cyclopropylmelamine + H+ + H2O => N-cyclopropylammeline + ammonium
2. N-cyclopropylammeline + H2O + H+ => ammonium + N-cyclopropylammelide
3. N-cyclopropylammelide + H2O + H+ => cyanurate + cyclopropylamine

Identifier: PWY-5171
